Dieldrin
Alligator mississippiensis, Comparative Toxicogenomics Database, MeSH D004026

Interactions in context:
- [Dieldrin co-treated with Chlordan] inhibits the reaction [Estradiol binds to ESR1 protein] (PMID 9168004)
- [Toxaphene co-treated with Dieldrin] inhibits the reaction [Estradiol binds to ESR1 protein] (PMID 9168004)
